CEP83 (Homo sapiens): relations recorded in Comparative Toxicogenomics Database
Pathway Commons computed the links between genes from records about chemicals. Many just mean that two genes share a chemical or a treatment in the cited papers.

CEP83 has its expression controlled by NOG [PMID 27188386]; PPARA [PMID 19710929].
CEP83 has its state changed by AQP7 [PMID 11972053, 32406909]; AQP9 [PMID 11972053, 19341753, 32406909]; AS3MT [PMID 28537708, 32406909]; CTSL [PMID 23968587, 32406909]; GSTO1 [PMID 16930657, 32406909]; PNP [PMID 12928150, 19248796, 32406909]; SLCO1B1 [PMID 16479312, 32406909].
CEP83 is affected by (-)-epigallocatechin 3-gallate [PMID 22079256]; 2,3,7,8-tetrachlorodibenzodioxine [PMID 20106945, 21215274, 21632981]; 2-palmitoylglycerol [PMID 37199045]; 4,4'-sulfonyldiphenol [PMID 31601247]; N(alpha)-methyl-L-tryptophan [PMID 31054353]; Resveratrol [PMID 23557933]; aflatoxin M1 [PMID 30928695]; all-trans-retinoic acid [PMID 33167477]; aristolochic acid A [PMID 33212167]; arsenite(3-) [PMID 32406909]; benzo[a]pyrene [PMID 20106945, 21632981, 27901495]; bisphenol A [PMID 31601247]; copper(II) sulfate [PMID 19549813]; dorsomorphin [PMID 27188386]; flavone [PMID 14750173]; methyl methanesulfonate [PMID 23649840]; methylmercury chloride [PMID 28001369]; p-chloromercuribenzoic acid [PMID 26272509, 27188386]; perfluorooctane-1-sulfonic acid [PMID 27153767]; phenylmercury acetate [PMID 27188386]; pirinixic acid [PMID 19710929]; potassium chromate [PMID 22079256]; quercetin [PMID 21632981]; valproic acid [PMID 23179753, 29154799].
CEP83 is in a complex with G3BP1.